Pathway: UMP biosynthesis via salvage pathway
Organism: Mycoplasmoides gallisepticum (strain R(low / passage 15 / clone 2)) (Mycoplasma gallisepticum)

Class: Pyrimidine metabolism

Sub-pathway: UMP from uracil
Step 1 of 1: Uracil phosphoribosyltransferase, gene upp (MYCGA2960), UniProt Q7NBH2, EC 2.4.2.9
  UMP + diphosphate = 5-phospho-alpha-D-ribose 1-diphosphate + uracil [RHEA:13017]
  Cofactors: Mg(2+)
  Regulation: Allosterically activated by GTP.
  Function: Catalyzes the conversion of uracil and 5-phospho-alpha-D-ribose 1-diphosphate (PRPP) to UMP and diphosphate.
  Evidence for the pathway: by sequence model
